C-X-C chemokine receptor type 4 (CXCR4, UniProt P61073)

Organism: Homo sapiens

Function
Receptor for the C-X-C chemokine CXCL12/SDF-1 that transduces a signal by increasing intracellular calcium ions levels and enhancing MAPK1/MAPK3 activation. Acts as a receptor for extracellular ubiquitin; leading to enhance intracellular calcium ions and reduce cellular cAMP levels. Involved in haematopoiesis and in cardiac ventricular septum formation. Plays also an essential role in vascularization of the gastrointestinal tract, probably by regulating vascular branching and/or remodeling processes in endothelial cells. Could be involved in cerebellar development. In the CNS, could mediate hippocampal-neuron survival. Acts as a coreceptor (CD4 being the primary receptor) for HIV-1 X4 isolates and as a primary receptor for some HIV-2 isolates. Promotes Env-mediated fusion of the virus

Regulation
Stromal cell-derived factor 1 activates (+) C-X-C chemokine receptor type 4
C-X-C chemokine receptor type 4 activates (+) Gαi
C-X-C chemokine receptor type 4 activates (+) Guanine nucleotide-binding protein G(q)
C-X-C chemokine receptor type 4 activates (+) GNB1, GNGT1
C-X-C chemokine receptor type 4 activates (+) [PIP2:PLCG1, GNAQ]